MNXR194454: reaction in the MetaNetX namespace

Reaction: 2-methylbutyl hexanoate + CoA = hexanoyl-CoA + 2-methylbutan-1-ol
Mass and charge balanced.

The same reaction in each source database:
- Rhea 65532: 2-methylbutan-1-ol + hexanoyl-CoA = 2-methylbutyl hexanoate + CoA
